dihydropteroate synthase type 3
KEGG ortholog K18825
Symbol: sul3
EC: 2.5.1.15

[Reactions catalysed]
* 6-(Hydroxymethyl)-7,8-dihydropterin + 4-Aminobenzoate <=> Dihydropteroate + H2O (R03066)
* 6-Hydroxymethyl-7,8-dihydropterin diphosphate + 4-Aminobenzoate <=> Diphosphate + Dihydropteroate (R03067)

[Pathways]
* Folate biosynthesis (map00790)
* Metabolic pathways (map01100)

[Functional classification]
* KEGG Orthology (KO) > Brite Hierarchies > Protein families: signaling and cellular processes > Antimicrobial resistance genes
* Enzymes > 2. Transferases > 2.5  Transferring alkyl or aryl groups, other than methyl groups > 2.5.1  Transferring alkyl or aryl groups, other than methyl groups (only sub-subclass identified to date) > 2.5.1.15  dihydropteroate synthase
* Antimicrobial resistance genes > Gene variants > Sulfonamide resistance genes > Dihydropteroate synthase

[Cross-references]
* COG: COG0294
* GO: 0004156

[References]
* Suzuki S et al. Who possesses drug resistance genes in the aquatic environment?: sulfamethoxazole (SMX) resistance genes among the bacterial community in water environment of Metro-Manila, Philippines. Front Microbiol 4:102 (2013) doi:10.3389/fmicb.2013.00102
* Wang N et al. Sulfonamide-resistant bacteria and their resistance genes in soils fertilized with manures from jiangsu province, southeastern china. PLoS One 9:e112626 (2014) doi:10.1371/journal.pone.0112626
